UDP-alpha-D-glucuronate(3-) (Homo sapiens): relations recorded in Recon X
Pathway Commons derived these pairs by rule from the database's reactions. Any PMIDs belong to those reactions, and may not test the pair.

UDP-alpha-D-glucuronate(3-) is produced from UDP(3-) [PMID 7945246]; UDP-D-glucose(2-) [PMID 9296457, 9737970, 15044486]; mono(glucosyluronic acid)bilirubin(2-) [PMID 7945246].
UDP-alpha-D-glucuronate(3-) is used to produce 1-O-all-trans-retinoyl-beta-glucuronic acid [PMID 1503811, 9295054, 10702251, 14704335, 15117964]; 10-Hydroxy-octadec-12Z-enoate-9-beta-D-glucuronide [PMID 10933884]; 12-Hydroxy-13-O-D-glucuronoside-octadec-9Z-enoate [PMID 10933884]; 12-O-D-Glucuronoside-13-hydroxyoctadec-9Z-enoate [PMID 10933884]; 17beta-estradiol 3-glucosiduronic acid [PMID 9295054, 15117964]; 3alpha-hydroxy-5beta-androstan-17-one 3-glucosiduronic acid [PMID 9295054, 15117964]; 4-Oxo-9-cis-retinoyl-beta-glucuronide [PMID 8295481]; 5alpha-dihydrotestosterone 17-O-(beta-D-glucuronide) [PMID 11300766]; 9-Hydroxy-10-O-D-glucuronoside-12Z-octadecenoate [PMID 10933884]; 9-cis-retinoyl-beta-D-glucuronide [PMID 8295481]; D-glucuronate [PMID 9296457, 11950779, 18294823, 19794410, 22555810, 23580084 and 1 more]; D-glucuronate 1-phosphate; UDP(3-) [PMID 1339448, 1352209, 1503811, 2229315, 2249376, 2627761 and 65 more]; UDP-alpha-D-xylose(2-) [PMID 4293108, 8496172, 11877387]; androsterone 3-glucosiduronic acid [PMID 9295054, 11300766, 14643063, 15117964]; bis(beta-glucosyluronate)bilirubin [PMID 1339448, 3082969, 4639028, 6654901, 6796486, 6806320 and 2 more]; chondroitin sulfate E (GalNAc4,6diS-GlcA), precursor 3 [PMID 11514575, 12145278, 12512856, 12716890, 12761225, 12907687]; estriol 16-O-(beta-D-glucuronide) [PMID 8333863, 9295054, 11300766, 15117964]; estrone 3-O-(beta-D-glucuronide) [PMID 9295054, 15117964]; mono(glucosyluronic acid)bilirubin(2-) [PMID 7945246]; rac-4-Hydroxy-4-O-(beta-D-glucuronide)-all-trans-retinyl acetate [PMID 10702251]; rac-5,6-Epoxy-retinoyl-beta-D-glucuronide [PMID 10702251]; testosterone 17-glucosiduronic acid [PMID 9295054, 11300766, 15117964]; uridine 5'-monophosphate(2-).
UDP-alpha-D-glucuronate(3-) reacts with 17beta-estradiol [PMID 9295054, 15117964]; 17beta-hydroxy-5alpha-androstan-3-one [PMID 11300766]; 3,3',5-triiodo-L-thyronine [PMID 7263841, 8405382]; 3,3'-diiodo-L-thyronine [PMID 7263841]; 3,5-Diiodothyronine [PMID 3988241, 7263841, 8333863]; 3alpha-hydroxy-5beta-androstan-17-one [PMID 9295054, 15117964]; 9-cis-retinoate [PMID 8295481]; L-thyroxine [PMID 7263841, 8405382]; N-hydroxy-MeIQx [PMID 10537291]; all-trans-retinoate [PMID 9295054, 15117964]; androsterone [PMID 9295054, 11300766, 14643063, 15117964]; bilirubin(2-) [PMID 1339448, 1634050, 1634606, 3082969, 4639028, 6654901 and 8 more]; estriol [PMID 8333863, 9295054, 11300766, 15117964]; estrone [PMID 9295054, 15117964]; isotretinoin [PMID 1503811, 10702251, 14704335]; mono(glucosyluronic acid)bilirubin(2-) [PMID 6806320]; testosterone [PMID 9295054, 11300766, 15117964].